Arabidopsis thaliana: enzymatic reactions outside pathways, EC 1.1 (part 3 of 3)

Source: AraCyc

Reactions (part 3 of 3):
- eugenol + a carboxylate + NADP+ <=> a coniferyl ester + NADPH (EC 1.1.1.318; RXN-12939)
   enzyme: eugenol synthase, encoded by AT1G75300, AT1G75290, AT1G75280, AT4G39230, AT1G19540
- L-rhamnofuranose + NAD+ <=> L-rhamnono-1,4-lactone + NADH + H+ (EC 1.1.1.173; L-RHAMNOSE-1-DEHYDROGENASE-RXN)
   enzyme: L-rhamnose 1-dehydrogenase, encoded by AT3G01980
- NAD+ + (-)-trans-isopiperitenol => NADH + (-)-isopiperitenone (EC 1.1.1.223; ISOPIPERITENOL-DEHYDROGENASE-RXN)
   enzyme: isopiperitenol dehydrogenase, encoded by AT4G03140
- D-galactopyranose + dioxygen => D-galacto-hexodialdose + hydrogen peroxide (EC 1.1.3.9; GALACTOSE-OXIDASE-RXN)
   enzyme: galactose oxidase, encoded by AT5G19580, AT1G14430, AT3G53950, AT1G75620, AT1G67290, AT3G57620, AT1G19900
- 3-dehydrosphinganine + NADPH + H+ => L-threo-sphinganine + NADP+ (EC 1.1.1.102; RXN-12645)
   enzyme: 3-ketodihydrosphinganine (C18) reductase, encoded by TSC10A (AT3G06060); located in endoplasmic reticulum membrane; evidence: PMID 21421810. Note: TSC10A is a 3-ketodihydrosphinganine (KDS) reductase based on genetic complementation of a yeast mutant and direct enzymatic assays using recombinant TSC10A expressed in yeast. A functional GFP-tagged TSC10A fusion protein localizes in the ER membrane, and, like its yeast ortholog, this Arabidopsis protein appears to have its C-terminus on the cytoplasmic face of the ER, however, unlike Tsc10p from yeast, this Arabidopsis protein appears to have its N-terminus on the lumenal face of the ER [PMID 21421810]. There are also some interesting differences in the specificities of the enzymes from the two species. While the yeast Tsc10p enzyme only acts with NADPH, the TSC10A and TSC10B orthologs can also use NADH, albeit with less activity. All three enzymes, including TSC10A seem to be relatively promiscuous and can catalyze the reduction of sphinganines with chain lengths varying from 12 to 20 carbons. But, of the two related genes in Arabidopsis, TSC10A has a unique ability to produce not only the biologically relevant D-erythro form of dihydrosphingosine (DHS), but also the L-threo form that appears to have anti-cancer properties [PMID 17613006, 21421810]. Mutant plants with a disrupted TSC10A gene have altered ionomes, with increased levels of Na, K, and Rb and decreased levels of Ca, Mg, Fe, and Mo in their leaves. tsc10a-2 mutants also have higher levels of ceramides and hydroxyceramides than wild type plants but their levels of glucosylceramides are reduced. These mutants also have an altered suberin composition and deposition pattern in their roots, possibly as a result of lipid raft perturbations caused by the alterations in sphingolipid metabolism [PMID 21421810, 12949535]. TSC10A appears to be responsible for the majority of the KDS reductase activity in Arabidopsis since tsc10a-2 mutants have lost most of this activity, despite the presence of a wild type copy of the TSC10B gene. However, TSC10B likely also contributes to total KDS reductase activity in vivo based on the observation that tsc10a tsc10b double mutants are not viable [PMID 21421810].
- (2E,6E)-farnesol + NAD+ <=> (2E,6E)-farnesal + NADH + H+ (EC 1.1.1.354; RXN-13748)
   enzyme: farnesol dehydrogenase (NAD(+)), encoded by AT4G33360
- L-rhamnofuranose + NAD(P)+ <=> L-rhamnono-1,4-lactone + NAD(P)H + H+ (EC 1.1.1.378; RXN-12158)
   enzyme: L-rhamnose 1-dehydrogenase [NAD(P)(+)], encoded by AT3G01980
- UDP-N-acetyl-β-L-pneumosamine + NAD(P)+ <=> UDP-2-acetamido-2,6-dideoxy-β-L-arabino-hex-4-ulose + NAD(P)H + H+ (EC 1.1.1.367; RXN-14994)
   enzyme: UDP-2-acetamido-2,6-beta-L-arabino-hexul-4-ose reductase, encoded by AT3G56820
- xylitol + NAD+ <=> L-xylulose + NADH + H+ (EC 1.1.1.15; RXN-11825)
   enzyme: xylitol dehydrogenase, encoded by AT5G51970
- cinnamyl alcohol + NADP+ <=> cinnamaldehyde + NADPH + H+ (EC 1.1.1.195; CINNAMYL-ALCOHOL-DEHYDROGENASE-RXN)
   enzyme: Cinnamyl alcohol dehydrogenase 2, encoded by AT2G21730; evidence: PMID 14745009. Note: Has low cinnamyl alcohol dehydrogenase (CAD) activity, compared to AtCAD4 and AtCAD5 [PMID 14745009].
   enzyme: Cinnamyl alcohol dehydrogenase 3, encoded by AT2G21890; evidence: PMID 14745009. Note: Has low cinnamyl alcohol dehydrogenase (CAD) activity, compared to AtCAD4 and AtCAD5 [PMID 14745009].
   enzyme: cinnamyl-alcohol dehydrogenase, encoded by AT4G37990; evidence: PMID 11038530. Note: The Arabidopsis enzyme (encoded by ELI3-2, At4G37990) was expressed in E. coli. The recombinant enzyme was assayed in vitro. The best substrate was 2-methoxybenzaldehyde, followed by 3-methoxybenzaldehyde, salicylaldehyde, and benzaldehyde. Low but measurable activity was detected for cinnamaldehyde, 4-coumaraldehyde, coniferaldehyde, and sinapaldehyde. Despite of sequence similarity with mannitol dehydrogenase, the Arabidopsis enzyme had no activity towards mannitol. The enzyme had an absolute requirement for NADPH as cofactor; NADH could not substitute for NADPH.
   enzyme: Cinnamyl alcohol dehydrogenase 5, encoded by AtCAD5 (AT4G34230); evidence: PMID 14745009, 1643282
   enzyme: cinnamyl-alcohol dehydrogenase, encoded by AT2G34790, AT1G30760, AT5G19440, AT1G72680, AT4G37970
   enzyme: Cinnamyl alcohol dehydrogenase 4, encoded by AtCAD4 (AT3G19450); evidence: PMID 7870825, 14745009
   enzyme: Probable cinnamyl alcohol dehydrogenase 9, encoded by AT4G39330
   enzyme: Cinnamyl alcohol dehydrogenase 7, encoded by AT4G37980; evidence: PMID 14745009. Note: Has cinnamyl alcohol dehydrogenase (CAD) activity, albeit low [PMID 14745009].
- coniferyl alcohol + NADP+ <=> coniferaldehyde + NADPH + H+ (EC 1.1.1.194, 1.1.1.195; RXN-2602)
   enzyme: cinnamyl-alcohol dehydrogenase, encoded by AT2G21730, AT2G21890; evidence: PMID 14745009. Note: Has low cinnamyl alcohol dehydrogenase (CAD) activity, compared to AtCAD4 and AtCAD5 [PMID 14745009].
   enzyme: cinnamyl-alcohol dehydrogenase, encoded by AT4G37990; evidence: PMID 11038530. Note: The Arabidopsis enzyme (encoded by ELI3-2, At4G37990) was expressed in E. coli. The recombinant enzyme was assayed in vitro. The best substrate was 2-methoxybenzaldehyde, followed by 3-methoxybenzaldehyde, salicylaldehyde, and benzaldehyde. Low but measurable activity was detected for cinnamaldehyde, 4-coumaraldehyde, coniferaldehyde, and sinapaldehyde. Despite of sequence similarity with mannitol dehydrogenase, the Arabidopsis enzyme had no activity towards mannitol. The enzyme had an absolute requirement for NADPH as cofactor; NADH could not substitute for NADPH.
   enzyme: coniferyl alcohol dehydrogenase, encoded by AtCAD5 (AT4G34230); evidence: PMID 14745009, 1643282
   enzyme: coniferyl-alcohol dehydrogenase, encoded by AT2G34790, AT1G30760, AT1G72680, AT4G37970
   enzyme: coniferyl alcohol dehydrogenase, encoded by AtCAD4 (AT3G19450); evidence: PMID 7870825, 14745009
   enzyme: cinnamyl-alcohol dehydrogenase, encoded by AT4G39330
   enzyme: cinnamyl-alcohol dehydrogenase, encoded by AT4G37980; evidence: PMID 14745009. Note: Has cinnamyl alcohol dehydrogenase (CAD) activity, albeit low [PMID 14745009].
- 4-coumaraldehyde + NADPH + H+ => 4-coumaryl alcohol + NADP+ (EC 1.1.1.195; RXN-1102)
   enzyme: cinnamyl-alcohol dehydrogenase, encoded by AT2G21730, AT2G21890; evidence: PMID 14745009. Note: Has low cinnamyl alcohol dehydrogenase (CAD) activity, compared to AtCAD4 and AtCAD5 [PMID 14745009].
   enzyme: cinnamyl-alcohol dehydrogenase, encoded by AT4G37990; evidence: PMID 11038530. Note: The Arabidopsis enzyme (encoded by ELI3-2, At4G37990) was expressed in E. coli. The recombinant enzyme was assayed in vitro. The best substrate was 2-methoxybenzaldehyde, followed by 3-methoxybenzaldehyde, salicylaldehyde, and benzaldehyde. Low but measurable activity was detected for cinnamaldehyde, 4-coumaraldehyde, coniferaldehyde, and sinapaldehyde. Despite of sequence similarity with mannitol dehydrogenase, the Arabidopsis enzyme had no activity towards mannitol. The enzyme had an absolute requirement for NADPH as cofactor; NADH could not substitute for NADPH.
   enzyme: coumaryl alcohol dehydrogenase, encoded by AtCAD5 (AT4G34230); evidence: PMID 14745009, 1643282
   enzyme: coumaryl alcohol dehydrogenase, encoded by AtCAD4 (AT3G19450); evidence: PMID 7870825, 14745009
   enzyme: cinnamyl-alcohol dehydrogenase, encoded by AT4G37980; evidence: PMID 14745009. Note: Has cinnamyl alcohol dehydrogenase (CAD) activity, albeit low [PMID 14745009].
- ubiquinone-6 + sn-glycerol 3-phosphate [in] => ubiquinol-6 + glycerone phosphate [in] (EC 1.1.5.3; RXN0-5258-Yeast)
   enzyme: glycerol-3-phosphate dehydrogenase, encoded by SDP6 (AT3G10370); located in mitochondrion; evidence: PMID 12586344. Note: SDP6 is a mitochondrial form of glycerol-3-phosphate dehydrogenase that is used to oxidize glycerol-3-phosphate to DHAP and to use the electrons to reduce the mitochondrial ubiquinone pool. The highest gene expression was detected in germinating seeds consistent with its role in storage lipid catabolism and glycerol dissimilation.
- 4'-hydroxyechinenone + an oxidized electron acceptor => canthaxanthin + a reduced electron acceptor (EC 1.1.99; RXN-16410)
   enzyme: enzyme, encoded by AT1G50450
- 3β-hydroxy-4β-methyl-5α-cholest-7-ene-4α-carboxylate + NAD(P)+ => NAD(P)H + CO2 + 4α-methyl-5α-cholest-7-en-3-one (EC 1.1.1.170; 1.1.1.170-RXN)
   enzyme: sterol-4-alpha-carboxylate 3-dehydrogenase (decarboxylating), encoded by AT3BETAHSD/D2 (AT2G26260); evidence: PMID 16835224. Note: The bifunctional Arabidopsis protein encoded by gene 3β-HSD/D2 was shown to complement the yeast strain erg26 deficient in Erg26p which requires ergosterol or cholesterol supplementation for viability [PMID 16835224]. Note: the last seven terminal amino acids of the cloned sequence were replaced with the KKID sequence for efficient targeting of the recombinant protein to the Saccharomyces ER. The activity of the enzyme was also assessed by partial purification of the recombinant protein in the form of microsomal preparations. NAD+ was used a cofactor. A variety of substrates were assayed. It was determined that the enzyme could catalyze both the dehydrogenation and decarboxylation of a number of 3β-hydroxy-4-carboxysterols leading to the formation of their corresponding 3-oxo-C4-decarboxylated products. In addition, it was assessed that the 3-α-configuration was dehydrogenated although with a 50-fold lower activity than its 3β epimer [PMID 16835224].
   enzyme: sterol-4-alpha-carboxylate 3-dehydrogenase (decarboxylating), encoded by AT3BETAHSD/D1 (AT1G47290); evidence: PMID 16835224. Note: The bifunctional Arabidopsis protein encoded by gene 3β-HSD/D1 was shown to complement the yeast strain erg26 deficient in Erg26p which requires ergosterol or cholesterol supplementation for viability [PMID 16835224]. Note: the last seven terminal amino acids of the cloned sequence were replaced with the KKID sequence for efficient targeting of the recombinant protein to the Saccharomyces ER. The activity of the enzyme was also assessed by partial purification of the recombinant protein in the form of microsomal preparations. NAD+ was used a cofactor. A variety of substrates were assayed. It was determined that the enzyme could catalyze both the dehydrogenation and decarboxylation of a number of 3β-hydroxy-4-carboxysterols leading to the formation of their corresponding 3-oxo-C4-decarboxylated products. In addition, it was assessed that the 3-α-configuration was dehydrogenated although with a 50-fold lower activity than its 3β epimer [PMID 16835224].
- NADP+ + an 11-β-hydroxysteroid <=> NADPH + an 11-oxosteroid + H+ (EC 1.1.1.146; 11-BETA-HYDROXYSTEROID-DEHYDROGENASE-RXN)
   enzyme: 11beta-hydroxysteroid dehydrogenase, encoded by AT5G50770, AT3G47350, AT5G50690, AT3G47360, AT5G50590, AT4G10020, AT5G50700
   enzyme: 11β-, 17β-hydroxysteroid dehydrogenase / 17β-ketosteroid reductase, encoded by AT5G50600; evidence: PMID 17074428, 17616511. Note: HSD1 is a member of the short-chain dehydrogenase / reductase family of enzymes that associates with seed oil bodies in Arabidopsis thaliana [PMID 17074428, 19542545, 17616511]. Several different assays have revealed the multifunctional nature of this protein. An in vitro assay using purified recombinant GST:(Δ1-33)HSD1 (lacking an N-terminal hydrophobic extension) demonstrated the ability of this enzyme to convert estradiol-17β to estrone, indicative of 17β-hydroxysteroid dehydrogenase activity. This activity was confirmed using an oil body fraction generated from Arabidopsis seeds. In addition, this fraction showed 11β-hydroxysteroid dehydrogenase activity through the action of the putative HSD1 on cortisol and corticosterone [PMID 17074428]. The enzyme prep from the oil bodies also showed 17β-hydroxysteroid ketoreductase activity through its ability to reduce estrone [PMID 17074428]. The enzyme was not active against cholesterol or 3-β-hydroxyandrost-5-en-17-one In general, HSD1 appeared to prefer NADPH as a cofactor. To date, the biologically relevant substrates and products for this enzyme have not been found. However, overexpression of this enzyme can lead to increased plant growth and altered brassinosteroid and abscisic acid responses. Transcript levels for this enzyme rise in response to brassinolide [PMID 17616511].
- (S)-acetoin + NAD+ <=> diacetyl + NADH + H+ (EC 1.1.1.304; RXN-11032)
   enzyme: diacetyl reductase [(S)-acetoin forming], encoded by AT3G01980
